L-methionine biosynthesis via de novo pathway in Salmonella dublin (strain CT_02021853)

Class: Amino-acid biosynthesis

Sub-pathway: L-methionine from L-homocysteine (MetE route)
Step 1 of 1: 5-methyltetrahydropteroyltriglutamate--homocysteine methyltransferase, gene metE (SeD_A4351), UniProt B5FNW1, EC 2.1.1.14
  5-methyltetrahydropteroyltri-L-glutamate + L-homocysteine = tetrahydropteroyltri-L-glutamate + L-methionine [RHEA:21196]
  Cofactors: Zn(2+)
  Function: Catalyzes the transfer of a methyl group from 5-methyltetrahydrofolate to homocysteine resulting in methionine formation.
  Evidence for the pathway: by sequence model

Sub-pathway: O-succinyl-L-homoserine from L-homoserine
Step 1 of 1: Homoserine O-succinyltransferase, gene metAS (SeD_A4591), UniProt B5FQM3, EC 2.3.1.46
  L-homoserine + succinyl-CoA = O-succinyl-L-homoserine + CoA [RHEA:22008]
  Location: Cytoplasm
  Evidence for the pathway: by sequence model
